Reaction: 4-hydroxy-2,2'-bipyrrole-5-methanal:NAD+ oxidoreductase
KEGG reaction R11669

Equation:
4-Hydroxy-2,2'-bipyrrole-5-methanol + NAD+ <=> 4-Hydroxy-2,2'-bipyrrole-5-carbaldehyde + NADH + H+

Compounds:
* NAD+ (C00003, C21H28N7O14P2)
* NADH (C00004, C21H29N7O14P2)
* H+ (C00080, H)
* 4-Hydroxy-2,2'-bipyrrole-5-methanol (C21568, C9H10N2O2)
* 4-Hydroxy-2,2'-bipyrrole-5-carbaldehyde (C21569, C9H8N2O2)

Substrate-product pairs:
* 4-Hydroxy-2,2'-bipyrrole-5-methanol / 4-Hydroxy-2,2'-bipyrrole-5-carbaldehyde (RC00116)

Pathways:
* Prodigiosin biosynthesis (map00333)
* Metabolic pathways (map01100)
* Biosynthesis of secondary metabolites (map01110)

Modules:
* Prodigiosin biosynthesis, L-proline => prodigiosin (M00837)
* Undecylprodigiosin biosynthesis, L-proline => undecylprodigiosin (M00838)

Orthologs:
* 4-hydroxy-2,2'-bipyrrole-5-methanol dehydrogenase (pigM, redV, K21785)

Comment:
* NADP+ (see R11668)

References:
* Williamson NR et al. Biosynthesis of the red antibiotic, prodigiosin, in Serratia: identification of a novel 2-methyl-3-n-amyl-pyrrole (MAP) assembly pathway, definition of the terminal condensing enzyme, and implications for undecylprodigiosin biosynthesis in Streptomyces. Mol Microbiol 56:971-89 (2005) PMID:15853884
